EC 2.7.4.25: (d)CMP kinase (BRENDA) (part 2 of 2)
Reaction: ATP + (d)CMP = ADP + (d)CDP

Beck, C.F.; Neuhard, J.; Thomassen, E.; Ingraham, J.L.; Kleker, E. Salmonella typhimurium mutants defective in cytidine monophosphate kinase (cmk) (1974), J. Bacteriol., 120, 1370-1379.
Organisms: Salmonella enterica subsp. enterica serovar Typhimurium
Protein: strain JL1278
Substrates and products: ATP + CMP -> ADP + CDP; ATP + dCMP -> ADP + dCDP; CMP kinase from Salmonella typhimurium does not act on UMP
Cofactors: ATP
Specific activity: 0.0023 µmol/min/mg (enzyme from cmk mutant strain KP1300, using CMP as substrate, at pH 8.4 and 37°C); 0.0033 µmol/min/mg (enzyme from cmk mutant strain JL924, using CMP as substrate, at pH 8.4 and 37°C); 0.0177 µmol/min/mg (enzyme from cmk wild type strain JL1278, using CMP as substrate, at pH 8.4 and 37°C)
Cloning: expressed in Escherichia coli BL21(DE3) cells
Names used: ATP:CMP phosphotransferase; CMK; CMP kinase; cytidine 5-monophosphate kinase

Fricke, J.; Neuhard, J.; Kelln, R.A.; Pedersen, S. The cmk gene encoding cytidine monophosphate kinase is located in the rpsA operon and is required for normal replication rate in Escherichia coli (1995), J. Bacteriol., 177, 517-523.
Organisms: Escherichia coli K-12
Protein: cmk (P0A6I0)
Substrates and products: ATP + CMP -> ADP + CDP; ATP + dCMP -> ADP + dCDP; ATP + UMP -> ADP + UDP (CMP kinase possess a weak UMP kinase activity)
Cofactors: ATP
Function: malfunction (in a strain deleted for cmk, the pools of CMP and dCMP are elevated approximately 30fold); physiological function (the cmk gene is required for normal replication rate in Escherichia coli)
Molecular weight: 25000 Da (SDS-PAGE)
Names used: CMP kinase; P25 protein

Thum, C.; Schneider, C.Z.; Palma, M.S.; Santos, D.S.; Basso, L.A. The Rv1712 locus from Mycobacterium tuberculosis H37Rv codes for a functional CMP kinase that preferentially phosphorylates dCMP (2009), J. Bacteriol., 191, 2884-2887.
Organisms: Mycobacterium tuberculosis, Mycobacterium tuberculosis H37Rv
Substrates and products: ATP + CMP -> ADP + CDP (the enzyme preferentially phosphorylates CMP and dCMP) [Mycobacterium tuberculosis, Mycobacterium tuberculosis H37Rv]; ATP + dCMP -> ADP + dCDP (the enzyme preferentially phosphorylates CMP and dCMP) [Mycobacterium tuberculosis, Mycobacterium tuberculosis H37Rv]; ATP + UMP -> ADP + UDP (UMP is a poor substrate) [Mycobacterium tuberculosis, Mycobacterium tuberculosis H37Rv]
Cofactors: ATP [Mycobacterium tuberculosis]
KM: 0.12 mM for CMP (pH and temperature not specified in the publication) [Mycobacterium tuberculosis]; 0.165 mM for dCMP (pH and temperature not specified in the publication) [Mycobacterium tuberculosis]; 13.85 mM for UMP (pH and temperature not specified in the publication) [Mycobacterium tuberculosis]
kcat: 12.2 s-1 for UMP (pH and temperature not specified in the publication) [Mycobacterium tuberculosis]; 30 s-1 for dCMP (pH and temperature not specified in the publication) [Mycobacterium tuberculosis]; 52 s-1 for CMP (pH and temperature not specified in the publication) [Mycobacterium tuberculosis]
kcat/KM: 0.88 mM-1 s-1 for UMP (pH and temperature not specified in the publication) [Mycobacterium tuberculosis]; 200 mM-1 s-1 for dCMP (pH and temperature not specified in the publication) [Mycobacterium tuberculosis]; 1100 mM-1 s-1 for CMP (pH and temperature not specified in the publication) [Mycobacterium tuberculosis]
Function: physiological function (the physiological role of CMK is to recycle CMP to CDP, which is either rapidly phosphorylated by the unspecific nucleoside diphosphate kinase NdkA to CTP or reduced to dCDP) [Mycobacterium tuberculosis]
Subunits: monomer (1 * 21000, gel filtration) [Mycobacterium tuberculosis]
Molecular weight: 21000 Da (gel filtration) [Mycobacterium tuberculosis]; 23930 Da (ESI-MS) [Mycobacterium tuberculosis]; 24060 Da (calculated from amino acid sequence) [Mycobacterium tuberculosis]
Storage: -80°C, no apparent loss of activity [Mycobacterium tuberculosis]; 4°C, up to 30 days, recombinant CMK remains stable [Mycobacterium tuberculosis]
Cloning: expressed in Escherichia coli BL21(DE3) cells [Mycobacterium tuberculosis]
Purification: anionic-exchange column chromatography, gel filtration, and anionic-exchange resin column chromatography [Mycobacterium tuberculosis]
Names used: CMK [Mycobacterium tuberculosis]; CMP kinase [Mycobacterium tuberculosis]

Bertrand, T.; Briozzo, P.; Assairi, L.; Ofiteru, A.; Bucurenci, N.; Munier-Lehmann, H.; Golinelli-Pimpaneau, B.; Barzu, O.; Gilles, A.M. Sugar specificity of bacterial CMP kinases as revealed by crystal structures and mutagenesis of Escherichia coli enzyme (2002), J. Mol. Biol., 315, 1099-1110.
Organisms: Escherichia coli, Escherichia coli K-12
Protein: A0A140N8S7 [Escherichia coli]
Natural substrates and products: ATP + CMP -> ADP + CDP [Escherichia coli]; ATP + dCMP -> ADP + dCDP (Escherichia coli CMPK phosphorylates dCMP nearly as well as it does CMP) [Escherichia coli]
Substrates and products: ATP + 2',3'-dideoxy-CMP -> ADP + ? (2,3-dideoxy-CMP is a poor substrate) [Escherichia coli]; ATP + ara-CMP -> ADP + ara-CDP (ara-CMP is a poor substrate) [Escherichia coli]; ATP + UMP -> ADP + UDP (bacterial CMP kinases phosphorylate UMP with very low rates) [Escherichia coli]
Cofactors: ATP [Escherichia coli]
Metals and ions: Mg2+ (required for activity) [Escherichia coli]
KM: 0.035 mM for CMP (wild type enzyme, at 30°C and pH 7.4) [Escherichia coli]; 0.08 mM for CMP (mutant enzyme S101A, at 30°C and pH 7.4) [Escherichia coli]; 0.094 mM for dCMP (wild type enzyme, at 30°C and pH 7.4) [Escherichia coli]; 0.15 mM for 2',3'-dideoxy-CMP (mutant enzyme D185A, at 30°C and pH 7.4) [Escherichia coli]; 0.19 mM for CMP (mutant enzyme R181M, at 30°C and pH 7.4) [Escherichia coli]; 0.19 mM for dCMP (mutant enzyme S101A, at 30°C and pH 7.4) [Escherichia coli]; 0.24 mM for dCMP (mutant enzyme D185A, at 30°C and pH 7.4) [Escherichia coli]; 0.24 mM for dCMP (mutant enzyme R181M, at 30°C and pH 7.4) [Escherichia coli]; 0.46 mM for 2',3'-dideoxy-CMP (wild type enzyme, at 30°C and pH 7.4) [Escherichia coli]; 0.47 mM for CMP (mutant enzyme D185A, at 30°C and pH 7.4) [Escherichia coli]; 0.47 mM for ara-CMP (mutant enzyme S101A, at 30°C and pH 7.4) [Escherichia coli]; 0.53 mM for ara-CMP (wild type enzyme, at 30°C and pH 7.4) [Escherichia coli]; 0.54 mM for 2',3'-dideoxy-CMP (mutant enzyme R181M, at 30°C and pH 7.4) [Escherichia coli]; 0.65 mM for 2',3'-dideoxy-CMP (mutant enzyme S101A, at 30°C and pH 7.4) [Escherichia coli]; 0.79 mM for ara-CMP (mutant enzyme R181M, at 30°C and pH 7.4) [Escherichia coli]; 1 mM for ara-CMP (mutant enzyme D185A, at 30°C and pH 7.4) [Escherichia coli]
kcat: 0.0083 s-1 for 2',3'-dideoxy-CMP (mutant enzyme D185A, at 30°C and pH 7.4) [Escherichia coli]; 0.047 s-1 for 2',3'-dideoxy-CMP (wild type enzyme, at 30°C and pH 7.4) [Escherichia coli]; 0.071 s-1 for dCMP (mutant enzyme D185A, at 30°C and pH 7.4) [Escherichia coli]; 0.08 s-1 for CMP (mutant enzyme S101A, at 30°C and pH 7.4) [Escherichia coli]; 0.085 s-1 for ara-CMP (mutant enzyme D185A, at 30°C and pH 7.4) [Escherichia coli]; 0.12 s-1 for 2',3'-dideoxy-CMP (mutant enzyme R181M, at 30°C and pH 7.4) [Escherichia coli]; 0.19 s-1 for dCMP (mutant enzyme S101A, at 30°C and pH 7.4) [Escherichia coli]; 0.26 s-1 for CMP (mutant enzyme D185A, at 30°C and pH 7.4) [Escherichia coli]; 0.45 s-1 for dCMP (mutant enzyme R181M, at 30°C and pH 7.4) [Escherichia coli]; 0.47 s-1 for ara-CMP (mutant enzyme S101A, at 30°C and pH 7.4) [Escherichia coli]; 0.65 s-1 for 2',3'-dideoxy-CMP (mutant enzyme S101A, at 30°C and pH 7.4) [Escherichia coli]; 1.36 s-1 for ara-CMP (mutant enzyme R181M, at 30°C and pH 7.4) [Escherichia coli]; 1.38 s-1 for CMP (mutant enzyme R181M, at 30°C and pH 7.4) [Escherichia coli]; 56 s-1 for ara-CMP (wild type enzyme, at 30°C and pH 7.4) [Escherichia coli]; 103 s-1 for CMP (wild type enzyme, at 30°C and pH 7.4) [Escherichia coli]; 109 s-1 for dCMP (wild type enzyme, at 30°C and pH 7.4) [Escherichia coli]
kcat/KM: 0.083 mM-1 s-1 for ara-CMP (mutant enzyme D185A, at 30°C and pH 7.4) [Escherichia coli K-12]; 0.3 mM-1 s-1 for dCMP (mutant enzyme D185A, at 30°C and pH 7.4) [Escherichia coli K-12]; 0.54 mM-1 s-1 for CMP (mutant enzyme D185A, at 30°C and pH 7.4) [Escherichia coli K-12]; 1.7 mM-1 s-1 for ara-CMP (mutant enzyme R181M, at 30°C and pH 7.4) [Escherichia coli K-12]; 1.9 mM-1 s-1 for dCMP (mutant enzyme R181M, at 30°C and pH 7.4) [Escherichia coli K-12]; 6.1 mM-1 s-1 for dCMP (mutant enzyme S101A, at 30°C and pH 7.4) [Escherichia coli K-12]; 7.4 mM-1 s-1 for CMP (mutant enzyme R181M, at 30°C and pH 7.4) [Escherichia coli K-12]; 7.5 mM-1 s-1 for ara-CMP (mutant enzyme S101A, at 30°C and pH 7.4) [Escherichia coli K-12]; 105 mM-1 s-1 for ara-CMP (wild type enzyme, at 30°C and pH 7.4) [Escherichia coli K-12]; 697 mM-1 s-1 for CMP (mutant enzyme S101A, at 30°C and pH 7.4) [Escherichia coli K-12]; 1160 mM-1 s-1 for dCMP (wild type enzyme, at 30°C and pH 7.4) [Escherichia coli K-12]; 2940 mM-1 s-1 for CMP (wild type enzyme, at 30°C and pH 7.4) [Escherichia coli K-12]
Variants: D185A (the mutant shows severely decreased CMP and dCMP phosphoryation activity compared to the wild type enzyme) [Escherichia coli]; R181M (the mutant shows severely decreased CMP and dCMP phosphoryation activity compared to the wild type enzyme) [Escherichia coli]; S101A (the mutation reduces CMP phosphorylation only moderately, but dramatically reduces dCMP phosphorylation) [Escherichia coli]
Thermal stability: 52 °C (the melting temperature of the wild type enzyme is at 52°C) [Escherichia coli]
Crystal structure: in complex with substrates CMP, dCMP, ara-CMP and 2,3-dideoxy-CMP, hanging drop vapor diffusion method, using ammonium sulfate in a 50 mM Tris-HCl buffer (pH 7.4), at 20°C [Escherichia coli]
Cloning: expressed in Escherichia coli BL21(DE3) cells [Escherichia coli]
Purification: Ni-NTA column chromatography [Escherichia coli]
Names used: CMP kinase [Escherichia coli]; CMPK [Escherichia coli]

Yu, L.; Mack, J.; Hajduk, P.J.; Kakavas, S.J.; Saiki, A.Y.C.; Lerner, C.G.; Olejniczak, E.T. Solution structure and function of an essential CMP kinase of Streptococcus pneumoniae (2003), Protein Sci., 12, 2613-2621.
Organisms: Streptococcus pneumoniae TIGR4
Substrates and products: ATP + CMP -> ADP + CDP (effective conversion)
Cofactors: ATP
Function: physiological function (CMP kinase that is essential for bacterial growth)
Names used: CMP kinase; SP1603